Curated chemical-gene interactions, Comparative Toxicogenomics Database
Organism: Chlorocebus aethiops

Effects on cell and tissue processes:
- the compound results in decreased viral life cycle, in Vero Cells (PMID 16884309)

Compound: (2-tert-butoxy-1-(2-cyclohexyl-1-(1-formyl-2-(2-oxopyrrolidin-3-yl)ethylcarbamoyl)ethylcarbamoyl)propyl)carbamic acid benzyl ester (MeSH C513370)
